SECTM1-CD7 interaction leading to cytokine production upon T-cell activation (Human)
GO-CAM causal activity model. Organism: Homo sapiens.

Activities:
1. cytokine activity, enabled by IFNG [direct assay: PMID 16914093]
   occurs in: extracellular region [PMID 16914093]
   part of: type II interferon-mediated signaling pathway [PMID 16914093]
   indirectly positively regulates (+) step 2 (SECTM1 receptor ligand activity) [direct assay: PMID 15742156]
2. receptor ligand activity, enabled by SECTM1 [direct assay: PMID 10652336]
   input: CD7 [PMID 10652336]
   occurs in: plasma membrane (part of epithelial cell of thymus) [PMID 10652336]
   part of: positive regulation of T cell cytokine production [PMID 22184754]
   directly positively regulates (+) step 3 (CD7 transmembrane signaling receptor activity) [direct assay: PMID 10652336]
3. transmembrane signaling receptor activity, enabled by CD7 [direct assay: PMID 10652336]
   occurs in: plasma membrane (part of T cell) [PMID 10652336]
   part of: positive regulation of T cell cytokine production [PMID 10652336]
   indirectly positively regulates (+) step 4 (IL2 cytokine activity) [direct assay: PMID 10652336]
4. cytokine activity, enabled by IL2 [direct assay: PMID 21516110]
   occurs in: extracellular region [PMID 18273057]
   part of: interleukin-2-mediated signaling pathway [PMID 22844114]

Gene products: CD7, IFNG, IL2, SECTM1